AT1G06120, delta-9 desaturase-like 3 protein (Arabidopsis thaliana)
============================================================

Lipid-related gene in the LIPID MAPS Proteome Database (LMP010123). Gene ID 837121. UniProt Q9FPD5.

Synonyms: T21E18.17; T21E18_17
Alternate names: delta-9 desaturase-like 3 protein
EC Number: 1.14.19.-
Cofactor: Name=Fe cation; Xref=ChEBI:CHEBI:24875; Evidence={ECO:0000250};
Pathway: Lipid metabolism; polyunsaturated fatty acid biosynthesis.
Similarity: Belongs to the fatty acid desaturase family. {ECO:0000305}.
Subcellular Location: Endoplasmic reticulum membrane {ECO:0000250}; Multi-pass membrane protein {ECO:0000250}.
BioCyc pathways: glycolipid desaturation
GO function: oxidoreductase activity, acting on paired donors, with oxidation of a pair of donors resulting in the reduction of molecular oxygen to two molecules of water (IEA)
GO process: unsaturated fatty acid biosynthetic process (IEA)
GO component: endoplasmic reticulum (IEA); integral component of membrane (IEA)
Domains: Fatty acid desaturase, type 1; Fatty acid desaturase, type 1, core